Organism: Homo sapiens

Complexes listed under this subunit:
- [this subunit] x4 [PDB; PDB:4c0p]
- CIRBP x3, [this subunit] x2 [PDB; PDB:8cmk]

Subunit: TNPO3